MNXR186697: reaction in the MetaNetX namespace

Reaction: 2-S-cysteinyl-DOPA (MNXM150641) = L-dopaquinone (MNXM729106) + L-cysteine (MNXM738068)
Mass and charge balanced.
Compounds:
- 2-S-cysteinyl-DOPA (MNXM150641; chebi:84296), C12H16N2O6S, charge 0, SMILES N[C@@H](CSC1=C(C[C@H](N)C(=O)O)C=CC(O)=C1O)C(=O)O
- L-dopaquinone (MNXM729106; chebi:57924), C9H9NO4, charge 0, SMILES [NH3+][C@@H](CC1=CC(=O)C(=O)C=C1)C(=O)[O-]
- L-cysteine (MNXM738068; chebi:35235), C3H7NO2S, charge 0, SMILES [NH3+][C@@H](CS)C(=O)[O-]

The same reaction in each source database:
- MetaCyc RXN-18899: dopaquinone + L-cysteine => 2-S-cysteinyldopa
- ModelSEED rxn46118: L-Cysteine + Dopaquinone = 2-S-cysteinyldopa
